Reconstitution of the Mevalonate Pathway from E
In Vitro Reconstitution of Metabolic Pathways: Insights into Nature’s Chemical Logic. Brian Lowry, et al. Synlett. ;26(8):1008-1025. PMC4507746, F2

Reconstitution of the Mevalonate Pathway from E. coli for Farnesene Production. In vitro biosynthesis of farnesene is accomplished by using nine purified enzymes. HMG-CoA, 3-hydroxy-3-methylglutaryl-CoA; IPP, isopentenyl pyrophosphate; DMAPP, dimethylallyl pyrophosphate; FPP, farnesyl pyrophosphate; AtoB, acetoacetyl-CoA thiolase; ERG13, HMG-CoA synthase; HMGR, HMG-CoA reductase; ERG12, mevalonate kinase; ERG8, phosphomevalonate kinase; MVD1, mevalonate pyrophosphate decarboxylase; Idi, IPP isomerase; IspA, FPP synthase; AFS, farnesene synthase.
